Drug: Cenicriviroc (USAN/INN)
KEGG drug D09878

## Properties
- Formula: C41H52N4O4S
- Exact mass: 696.3709
- Mol weight: 696.94

## Efficacy
- Antiviral, C-C chemokine receptor (CCR) antagonist

## Targets
- CCR5 (CD195)
- CCR2 (CD192)

## Pathways of the targets
- Viral life cycle - HIV-1 (hsa03250)
- Cytokine-cytokine receptor interaction (hsa04060)
- Viral protein interaction with cytokine and cytokine receptor (hsa04061)
- Chemokine signaling pathway (hsa04062)
- Endocytosis (hsa04144)

## Classification
- Target-based classification of drugs > Signaling molecules and receptors > Cytokine receptors > Chemokine receptors > CCR2 (CD192)
- Target-based classification of drugs > Signaling molecules and receptors > Cytokine receptors > Chemokine receptors > CCR5 (CD195)
- Antimicrobials > Antivirals > Entry, fusion or uncoating inhibitor > CCR5 antagonist

## Comment
- Treatment of HIV infection and arthritis
- Chemical structure group: DG01264

## Cross-references
- CAS: 497223-25-3
- PubChem: 135626631
- ChEBI: 149636
- LigandBox: D09878
